Regulon: AFT2 regulon
Species: Saccharomyces cerevisiae S288c
Database: YEASTRACT+
Systematic name: YPL202C
Product: Aft2p
Targets: 1099 genes: 195 with DNA binding evidence, 947 with expression evidence, 43 with both
Sign: positive means that the factor raises the gene's expression

DNA footprinting (direct evidence; Rutherford 2001, PMID 11734641). Strain S288c. Condition: Exponential phase cells cultivated in CM growth medium and exposed to 2% galactose to induce protein expression. Genes positively regulated (2):
UBC8, FET5

EMSA (direct evidence; Rutherford 2001, PMID 11734641). Strain S288c. Condition: in vitro. Genes bound (1):
FET3

DNA footprinting (direct evidence; Rutherford 2001, PMID 11734641). Strain S288c. Condition: Iron starvation; Exponential phase cells cultivated in CM growth medium supplemented with 100 mM of the iron chelator BPS. Genes positively regulated (1):
FIT3

Chip-on-chip (direct evidence; Harbison 2004, PMID 15343339). Strain S288c. Condition: YPD medium; mid-log phase. Genes bound (22):
EXO84, SIF2, ADH7, MSH5, IWR1, YDL114W, RAM1, NUR1, PRP3, VID30, MAM33, NCE101, MCM22, MRS4, SMF3, ECI1, NNT1, ISU2, HER1, YFS1, SLM4, ECM33

EMSA (direct evidence; Gonçalves 2014, PMID 24172132). Strain S288c. Condition: in vitro. Genes bound (1):
FET3

EMSA (direct evidence; Yadav 2016, PMID 27402848). Strain S288c. Genes bound (1):
DDL1

Chip-on-chip (direct evidence; Harbison 2004, PMID 15343339). Strain S288c. Genes bound (145):
NHP6B, YBR090C, AGP2, YBR134W, LDH1, KTR3, YBR206W, FTH1, PHO89, AAD3, GPR1, YDL032W, DBF4, CTH1, GIR2, CCC2, SIP1, APT2, YDR442W, JIP4, FIT1, YDR544C, YRF1-1, DSF1, PRB1,
HHY1, UBC8, ICP55, YER079W, FTR1, LSM5, BMH1, YER189W, YRF1-2, SNO3, SNZ3, LAM5, FET5, IGD1, LSB3, PAU11, YGL260W, YGL182C, GTS1, YGL074C, YGL072C, AFT1, SDS23, OLE1, SCL1,
MPO1, SEC9, NMA2, YGR011W, YGR130C, FHN1, PAU13, PXP3, SOD2, YHR033W, MSR1, DMA1, COX23, NVJ1, XBP1, YIL100W, YIR020C, YIR040C, PAU15, PAU1, NCE101, POL31, VPS55, PAU16, YKL223W,
APE1, DEF1, PAU18, RIX7, IRC19, BPT1, SOF1, PSR1, FCF2, IES3, YPS1, TIS11, RKM5, YLR140W, RRN5, HCR1, HMX1, ENT2, CRR1, FRE1, AFG2, MRPL4, PAU4, RCH1, IMP2,
ARA2, AAC1, YMR086C-A, PDL32, YMR135W-A, MMT1, YMR265C, RSN1, ATR2, YMR324C, PAU19, YNL337W, SNO2, SNZ2, ALP1, LYP1, ATX1, ZWF1, YNL194C, YNL193W, RHO2, CPR8, PAU6, PAU20, ENB1,
YOR302W, CPA1, COT1, MIP1, VMA4, FIT3, FRE5, PAU21, PAU22, VIK1, YPL251W, PRM4, GIP3, ISU1, SUE1, FUN26, PRY1, YJL068C, YJL067W, YRF1-8

ChIP-exo (direct evidence; Rossi 2021, PMID 33692541). Strain BY4741. Condition: YPD medium, 25.C. Genes bound (44):
TEF2, GPD1, GAL3, SNQ2, ENA2, GIR2, GIC2, CAD1, API2, SNA2, LSM5, GAT1, HSF1, AFT1, ERC1, RHO3, RSM7, YJR115W, YKR041W, UTH1, MRS4, SMF3, MLH2, SPT8, CCW12,
HOG1, TIS11, RKM5, AAC1, YMR265C, RSN1, BUD17, CPR8, ATG40, PDR5, ISU2, GIP3, ISU1, TEF1, SLM4, ECM33, PRY1, PRY3, YDR524C-B

Northern blot - wt vs TF mutant (indirect evidence; Blaiseau 2001, PMID 11448968). Strain CM3260. Condition: Iron depletion; cells in log phase grown in iron and copper limiting medium without iron addition. Genes positively regulated (2):
FET3, ATX1

Northern blot - wt vs TF mutant (indirect evidence; Blaiseau 2001, PMID 11448968). Strain CM3260. Condition: Iron repletion; cells in log phase grown in iron and copper limiting medium supplemented with 100 microM iron. Genes positively regulated (2):
FET3, ATX1

lacZ - wt vs TF mutant (indirect evidence; Blaiseau 2001, PMID 11448968). Strain CM3260. Condition: Iron depletion; cells in log phase grown in iron and copper limiting medium without iron addition. Genes positively regulated (1):
FET3

lacZ - wt vs TF mutant (indirect evidence; Blaiseau 2001, PMID 11448968). Strain CM3260. Condition: Iron repletion; cells in log phase grown in iron and copper limiting medium supplemented with 100 microM iron. Genes positively regulated (1):
FET3

Microarray analysis - TF Over-expression vs WT (indirect evidence; Rutherford 2001, PMID 11734641). Strain BY4741. Condition: Cells harvested from 300 ml of culture (specific medium not clear) at an OD600 of 0.4. Transcription factor gene overexpression pAFT2-1up vs aft2Δ strain. Genes positively regulated (22):
FTH1, YDL124W, FIT1, PRB1, UBC8, FTR1, GRX4, FET5, ZRT1, BNA2, APE1, MRS4, ECM4, SMF3, AHP1, TIS11, HCR1, FRE1, ZPS1, ATG34, FIT3, PEP4

lacZ - wt vs TF mutant (indirect evidence; Portnoy 2002, PMID 11829747). Strain S288c. Condition: iron presence. Genes positively regulated (1):
SMF3

Microarray analysis - wt vs TF mutant (indirect evidence; Rutherford 2003, PMID 12756250). Strain BY4741 aft1DELTAaft2DELTA pAFT2. Condition: complete-synthetic medium. Genes positively regulated (1):
NFT1

Microarray analysis - wt vs TF mutant (indirect evidence; Courel 2005, PMID 16024809). Strain SCMC01. Condition: Iron-depleted conditions - Defined medium (iron-limiting and copper-limiting yeast nitrogen base ); 30.C. Genes positively regulated (16):
SIT1, FTR1, ARN2, ARN1, FRE2, APE1, SMF3, AHP1, TIS11, FRE1, FET3, ENB1, ZPS1, FIT2, FIT3, YOR387C

Microarray analysis - wt vs TF mutant (indirect evidence; Courel 2005, PMID 16024809). Strain SCMC01. Condition: Iron-depleted conditions - Defined medium (iron-limiting and copper-limiting yeast nitrogen base ); 30.C. Genes negatively regulated (9):
UBC8, ECL1, BNA2, FRE4, FRE3, FRE5, OYE3, ISU1, NFT1

Northern blot WT vs TF mutant (indirect evidence; Courel 2005, PMID 16024809). Strain Y14438. Condition: Iron-depleted conditions - Defined medium (iron-limiting and copper-limiting yeast nitrogen base ); 30.C. Genes positively regulated (3):
FTR1, MRS4, SMF3

Northern blot WT vs TF mutant (indirect evidence; Courel 2005, PMID 16024809). Strain Y14438. Condition: Iron- replete conditions - Defined medium (iron-limiting and copper-limiting yeast nitrogen base ) with 100uM ferric ammonium sulfate; 30.C. Genes positively regulated (3):
FTR1, SMF3, FET3

Northern blot - wt vs TF mutant (indirect evidence; Courel 2005, PMID 16024809). Strain SCMC01. Condition: Iron-depleted conditions - Defined medium (iron-limiting and copper-limiting yeast nitrogen base ); 30.C. Genes positively regulated (4):
FTR1, MRS4, SMF3, FET3

Northern blot - wt vs TF mutant (indirect evidence; Courel 2005, PMID 16024809). Strain SCMC01. Condition: Iron- replete conditions - Defined medium (iron-limiting and copper-limiting yeast nitrogen base ) with 100uM ferric ammonium sulfate; 30.C. Genes positively regulated (3):
FTR1, SMF3, FET3

Northern blot WT vs TF mutant (indirect evidence; Courel 2005, PMID 16024809). Strain Y14438. Condition: Iron-depleted conditions - Defined medium (iron-limiting and copper-limiting yeast nitrogen base ); 30.C. Genes negatively regulated (1):
FET3

Microarray analysis - wt vs TF mutant (indirect evidence; Dubacq 2006, PMID 16328372). Strain S288c. Condition: YPD medium + 200mM hydroxyurea. Genes positively regulated (3):
AHA1, ARN1, SMF3

Microarray analysis - wt vs TF mutant (indirect evidence; Dubacq 2006, PMID 16328372). Strain S288c. Condition: YPD. Genes positively regulated (6):
SIT1, FTR1, ARN2, VMR1, FET3, ENB1

Microarray analysis - wt vs TF mutant (indirect evidence; Reimand 2010, PMID 20385592). Strain S288c. Condition: YPD medium; mid-log phase. Genes positively regulated (1):
YAL042C-A

Western blot - wt vs TF overexpression (indirect evidence; Dhaoui 2011, PMID 21490148). Strain S288c. Condition: YNB medium; mid-log phase. Genes positively regulated (1):
GEX1

Microarray analysis - wt vs TF overexpression (indirect evidence; McIsaac 2012, PMID 22696683). Strain S288c. Condition: Methionine limitation. Genes positively regulated (21):
MRX14, APA2, HMF1, YOS1, SER3, KGD4, COX4, BNS1, QCR10, TRA1, AVT7, ELO1, CBF1, SDH1, MRT4, GID11, ATX1, HUB1, GDH1, DRS2, MRX3

Western blot - wt vs TF mutant (indirect evidence; An 2015, PMID 26450372). Strain S288c. Condition: Iron deprivation. Genes positively regulated (1):
LSO1

RNA-seq - wt vs TF mutant (indirect evidence; Pérez-Sampietro 2016, PMID 27618952). Strain S288c. Condition: 5h treatment with Sodium selenite. Genes negatively regulated (7):
TPS1, MXR2, TRX3, DUN1, CTA1, GSH1, NCE103

RNA-seq analysis - WT vs TF Deletion (indirect evidence; Pérez-Sampietro 2016, PMID 27618952). Strain W303-1A. Condition: Cultures were grown at 22 °C in a 500-ml Erlenmeyer flask containing 50 ml of supplemented minimal medium YNBS supplemented with 24 μg/ml of tyrosine to stimulate [35S] methionine incorporation. Genes negatively regulated (17):
GPX2, CHA1, GCV1, OMS1, ARO10, VPS45, CGR1, NOP7, EMC2, PMT4, SKP2, CIT1, CYC2, SRP68, USV1, SRP72, SWI1

RNA-seq analysis - WT vs TF Deletion (indirect evidence; Pérez-Sampietro 2016, PMID 27618952). Strain W303-1A. Condition: Grown in YPD medium until 1 × 10^7 cells/ml. Addition of sodium selenite (1mM) and immediately sampled. Transcription factor gene deletion. Genes negatively regulated (17):
GPX2, CHA1, GCV1, OMS1, ARO10, VPS45, CGR1, NOP7, EMC2, PMT4, SKP2, CIT1, CYC2, SRP68, USV1, SRP72, SWI1

lacZ - wt vs TF mutant (indirect evidence; Pérez-Sampietro 2016, PMID 27618952). Strain S288c. Condition: 5h treatment with Sodium selenite. Genes negatively regulated (3):
GRX1, TRX2, GRE2

Northern blot - wt vs TF mutant (indirect evidence; Pérez-Sampietro 2016, PMID 27618952). Strain S288c. Condition: 5h treatment with Sodium selenite. Genes positively regulated (3):
FTR1, SPL2, FET3

Northern blot - wt vs TF mutant (indirect evidence; Pérez-Sampietro 2016, PMID 27618952). Strain S288c. Condition: 5h treatment with Sodium selenite. Genes negatively regulated (2):
RNR4, RNR2

lacZ - wt vs TF mutant (indirect evidence; Li 2020, PMID 31896574). Strain W303. Condition: CM medium treated with 80 microm BPS. Genes positively regulated (1):
MMT2

lacZ - wt vs TF mutant (indirect evidence; Pujol-Carrion 2021, PMID 33549702). Strain CML128. Condition: SD medium. Genes positively regulated (1):
FET3

lacZ - wt vs TF mutant (indirect evidence; Pujol-Carrion 2021, PMID 33549702). Strain CML128. Condition: SD medium Fe depleted. Genes positively regulated (1):
FET3

lacZ - wt vs TF mutant (indirect evidence; Pujol-Carrion 2021, PMID 33549702). Strain CML128. Condition: SD medium Fe repleted (10mM, 6h). Genes positively regulated (1):
FET3

Beta-gal - wt vs TF mutant (indirect evidence; PMID 40816512). Strain BY4743. Condition: YPD medium. Genes positively regulated (1):
CMK2

Beta-gal - wt vs TF mutant (indirect evidence; PMID 40816512). Strain BY4743. Condition: YPD medium + 0.2M CaCl2 (calcium stress). Genes positively regulated (1):
CMK2

Microarray analysis - WT vs TF Deletion (indirect evidence; Reimand 2010, PMID 20385592). Strain BY4741; S288C; R1158. Condition: Standard YPD conditions Dataset ewxtracted from The Longhorn Array Database (LAD). Transcription factor gene deletion. Genes negatively regulated (49):
PHO5, YBR116C, YBR209W, DFP3, PHM6, SNX41, IZH1, FCY21, CNN1, ZRT1, OLE1, NNF2, SPL2, PHO12, DPH1, HIS6, FLO11, TMA22, GPX1, DBP7, GMH1, RIX7, YLR140W, SPE4, YLR255C,
RSO55, INA1, TAF8, RSE1, YML018C, YAP1, MSS1, ARG80, YNL319W, AAH1, AQR1, YNR071C, IZH4, YOL024W, IZH2, NIP7, UIP4, SPO19, PHO11, FUI1, ECM2, NET1, LOH1, YFL013W-A

Microarray analysis - WT vs TF Deletion (indirect evidence; Reimand 2010, PMID 20385592). Strain BY4741; S288C; R1158. Condition: Standard YPD conditions Dataset ewxtracted from The Longhorn Array Database (LAD). Transcription factor gene deletion. Genes positively regulated (204):
FES1, TPS1, OPY1, ARA1, GPX2, HMLALPHA2, YCL042W, GLK1, RDI1, QRI7, ARP2, YDL023C, GPD1, RAD61, GCV1, IPT1, PPH3, BMH2, TAF12, SWI5, UME6, YDR209C, AHA1, PRB1, SMB1,
CHZ1, EDC2, YER079W, YFL068W, MDJ1, YPI1, RPN11, SMC2, ERJ5, CUP2, ARC1, USE1, OCH1, MCY1, TIM21, PHB1, LSB1, YGR137W, BTN2, RTS3, CLC1, YGR219W, PUP2, HUA1, SBP1,
AIM17, APM2, ARG4, CUP1-1, CUP1-2, CTM1, YHS7, YCK1, CRP1, RPN10, AYR1, SEC28, AGE2, DOT5, SGN1, DSN1, YPS6, LSM1, MTC1, ASF1, COX16, IME1, ADD66, DBR1, MRP8,
CMC1, VPH2, SBA1, PHD1, UGP1, TFA1, CAP1, MET14, OSH6, YKR075C, HSP104, RTT109, SED5, MLO50, SIC1, ICT1, SRN2, RNH203, YLR177W, TOS4, HCR1, NCW2, CPR6, YLR257W, YPT6,
DCS1, YLR294C, YLR345W, BER1, LSM3, GTR1, YOX1, GLO1, ADI1, UBX4, MOT3, ABF2, RCO1, MUB1, LAF1, HFD1, MED11, GID8, SIP5, FDO1, GCV2, MRPL44, HOR7, GFD1, SCS7,
GLC8, PRE5, DIA1, ATP11, ZIM17, MRPS18, BXI1, RFC3, PCL1, SEC21, YNL266W, RHO5, BNI5, IGO1, CUZ1, MIC27, OCA1, RAS2, RHO2, YDJ1, BDP1, SIS1, VPS27, MRPL50, ARC35,
RSM19, ATG19, PRE6, OPI10, CMK2, STI1, CUE5, TMC1, VHS3, LPL1, CYT1, SGO1, CDC21, UFE1, SPR1, SLK19, BFR1, HIS3, RCN2, ISU2, WTM1, RPN8, MBF1, RRG7, FAA1,
SNX3, SCP1, PHR1, APM1, TPK2, AFT2, OXR1, YPL182C, PRM4, TFB2, VPS30, ATP4, GCR1, RGL1, LGE1, YFS1, SWI1, CMR3, YPR076W, TMH18, MET16, SHP1, SEC17, HHF1, HHT1,
ETR1, MRX18, UBC4, PEP8

RNA-seq analysis - WT vs TF Deletion (indirect evidence; Pérez-Sampietro 2016, PMID 27618952). Strain W303-1A. Condition: Cultures were grown at 22 °C in a 500-ml Erlenmeyer flask containing 50 ml of supplemented minimal medium YNBS supplemented with 24 μg/ml of tyrosine to stimulate [35S] methionine incorporation. Genes positively regulated (92):
SEO1, YBR287W, PHO89, PDI1, FUS1, AGP1, PGK1, SYP1, SNA4, RPS16B, TPI1, RTN1, LYS4, PHO8, SAM2, SNU13, PMI40, FCY2, MET6, FRS2, GAT1, VTC2, ATG18, MET10, IRC7,
ARC1, CHO2, RNR4, TRX2, ENO1, PUT2, SPL2, ENO2, OYE2, GND1, GPP1, CPS1, PIR5, VTC4, MET3, LIA1, SOD1, MET5, GPM1, CWP1, TEF4, MAE1, MET14, GAP1, PTR2,
MHT1, PDC1, SUL2, AHP1, TIS11, PUT1, STM1, YLR179C, SAM1, MET17, RPP0, FPR3, TCB3, TSA1, ADH3, SWP1, PAH1, ADH2, MET2, ZWF1, SPS18, MEP2, SUN4, LYS9, GRE2,
ADH1, PUP1, SRL1, GDH1, AFT2, SVS1, CAR1, BRO1, ALD6, PMA2, GLN1, OPT2, CDC19, PRE7, ECM33, IST2, LYS20

RNA-seq analysis - WT vs TF Deletion (indirect evidence; Pérez-Sampietro 2016, PMID 27618952). Strain W303-1A. Condition: Grown in YPD at 30°C to OD600 of 0.4  and benomyl was added to a final concentration of 20 μg/mL for 20 min. Transcription factor gene deletion. Genes positively regulated (82):
SEO1, SRO9, AGP1, PCL9, GLT1, RPP1B, RPS16B, RPP1A, HTB1, PHM6, SAM2, MXR1, VTC1, MET6, GAT1, MET10, YFR035C, IME4, STR3, PMA1, YGR035C, MUP1, CYS4, CHO2, ATF2,
SPL2, OYE2, BAR1, FAA3, OPT1, FAR1, MET3, CYC1, BUD4, MET5, ASH1, CWP1, TEF4, PHD1, MET14, GAP1, MET1, PTR2, MHT1, MMP1, MLO50, RPL22A, SUL2, YLR179C, SAM1,
MET17, HXT2, HOF1, PFK2, EGT2, TOS6, MET2, MEP2, NIS1, HHF2, DSE4, WTM1, SFG1, GDH1, SAM3, FAS2, AFT2, SVS1, AIM44, CAR1, BRO1, ALD6, VTC3, GLN1, SPE3,
MEP3, OPT2, HTB2, HHF1, RPS11B, PRY3, YER145C-A

RNA-seq analysis - WT vs TF Deletion (indirect evidence; Pérez-Sampietro 2016, PMID 27618952). Strain W303-1A. Condition: Grown at 30°C in YP (1% yeast extract, 2% bacto peptone, Difco, Detroit, MI) 2% raffinose medium. Genes positively regulated (207):
SEO1, TSC10, PHO89, SRO9, AGP1, YCR043C, HO, PCL9, RPS16B, PSA1, LHP1, ARX1, TRM1, YDR133C, MKC7, TRM82, HMO1, HTB1, PHM6, SUR2, BCP1, RPP2B, ATO3, EFT2, STE14,
RPL12B, NPL3, SDC1, RPL27B, IZH1, SAM2, AGE1, UTR2, SNU13, ARB1, MXR1, ERG28, FCY21, VTC1, MET6, KAP123, DSE1, RPS26B, FTR1, SEC53, GAT1, VTC2, MET10, HXK2, VRG4,
RPS2, YGK1, HNM1, ERV14, RPL26B, YGR035C, BUD9, SCM4, MUP1, ERG25, ATF2, RPS0A, RPL8A, RPS20, ERG11, HXT4, FUR1, SPL2, AXL2, ASG1, QDR2, GPP1, BAR1, FAA3, OPT1,
RPS22A, SET2, FAR1, TIF2, VTC4, MET3, ANB1, LIA1, RPS5, MET5, HMS2, STE6, ASH1, RPS27A, ABF1, TEF4, NUP100, TMA19, PHD1, IXR1, LAC1, AUR1, MET14, PRY2, GAP1,
TIF1, UTP30, SRP40, PTR2, MHT1, MMP1, RPL8B, RTT109, YLR046C, MLO50, RPL22A, BMT6, EMP70, SUL2, STM1, CBF5, SAM1, RPL37A, BNA5, CTS1, MET17, NMA1, RPP0, ELO3, BDF1,
RPL31B, INA1, DIF1, CAR2, RPL6B, PHO84, VAN1, YOX1, YML018C, HXT2, FET3, RPL15B, CLN1, ERG2, GUA1, FMP42, YHM2, ZRC1, GOT1, UPA2, EGT2, RPL18B, TOS6, PCL1, MET2,
RAP1, KAR1, RPS3, MEP2, AAH1, CYB5, RPS7B, TCB2, EOS1, NIS1, SUN4, YNL046W, FRE4, DSE4, TOS7, CSI2, ETT1, EFT1, RPL33B, SRL1, DSE3, FSF1, NOP58, SPS4, SFG1,
YOR342C, PUT4, RPS12, GDH1, SAM3, CLN2, HFI1, RPL1A, AFT2, SVS1, RPL33A, RPL5, CAR1, RPS6A, ALD6, EGD1, VTC3, SUT2, GLN1, SPE3, RPL11A, OPT2, EFB1, RPL32, FUI1,
HTA2, HTB2, RPS11B, TEC1, MIS1, PRY3, YMR008C-A

RNA-seq analysis - WT vs TF Deletion (indirect evidence; Pérez-Sampietro 2016, PMID 27618952). Strain W303-1A. Condition: Grown in YPD medium until 1 × 10^7 cells/ml. Addition of sodium selenite (1mM) and immediately sampled. Transcription factor gene deletion. Genes positively regulated (92):
SEO1, YBR287W, PHO89, PDI1, FUS1, AGP1, PGK1, SYP1, SNA4, RPS16B, TPI1, RTN1, LYS4, PHO8, SAM2, SNU13, PMI40, FCY2, MET6, FRS2, GAT1, VTC2, ATG18, MET10, IRC7,
ARC1, CHO2, RNR4, TRX2, ENO1, PUT2, SPL2, ENO2, OYE2, GND1, GPP1, CPS1, PIR5, VTC4, MET3, LIA1, SOD1, MET5, GPM1, CWP1, TEF4, MAE1, MET14, GAP1, PTR2,
MHT1, PDC1, SUL2, AHP1, TIS11, PUT1, STM1, YLR179C, SAM1, MET17, RPP0, FPR3, TCB3, TSA1, ADH3, SWP1, PAH1, ADH2, MET2, ZWF1, SPS18, MEP2, SUN4, LYS9, GRE2,
ADH1, PUP1, SRL1, GDH1, AFT2, SVS1, CAR1, BRO1, ALD6, PMA2, GLN1, OPT2, CDC19, PRE7, ECM33, IST2, LYS20

RNA-seq analysis - WT vs TF Deletion (indirect evidence; Pérez-Sampietro 2016, PMID 27618952). Strain W303-1A. Condition: Grown in YPD medium until 1 × 10^7 cells/ml. Addition of sodium selenite (1mM) and sampled after 1h. Transcription factor gene deletion. Genes positively regulated (82):
SEO1, SRO9, AGP1, PCL9, GLT1, RPP1B, RPS16B, RPP1A, HTB1, PHM6, SAM2, MXR1, VTC1, MET6, GAT1, MET10, YFR035C, IME4, STR3, PMA1, YGR035C, MUP1, CYS4, CHO2, ATF2,
SPL2, OYE2, BAR1, FAA3, OPT1, FAR1, MET3, CYC1, BUD4, MET5, ASH1, CWP1, TEF4, PHD1, MET14, GAP1, MET1, PTR2, MHT1, MMP1, MLO50, RPL22A, SUL2, YLR179C, SAM1,
MET17, HXT2, HOF1, PFK2, EGT2, TOS6, MET2, MEP2, NIS1, HHF2, DSE4, WTM1, SFG1, GDH1, SAM3, FAS2, AFT2, SVS1, AIM44, CAR1, BRO1, ALD6, VTC3, GLN1, SPE3,
MEP3, OPT2, HTB2, HHF1, RPS11B, PRY3, YER145C-A

RNA-seq analysis - WT vs TF Deletion (indirect evidence; Pérez-Sampietro 2016, PMID 27618952). Strain W303-1A. Condition: Grown in YPD medium until 1 × 10^7 cells/ml. Addition of sodium selenite (1mM) and sampled after 5h. Transcription factor gene deletion. Genes positively regulated (207):
SEO1, TSC10, PHO89, SRO9, AGP1, YCR043C, HO, PCL9, RPS16B, PSA1, LHP1, ARX1, TRM1, YDR133C, MKC7, TRM82, HMO1, HTB1, PHM6, SUR2, BCP1, RPP2B, ATO3, EFT2, STE14,
RPL12B, NPL3, SDC1, RPL27B, IZH1, SAM2, AGE1, UTR2, SNU13, ARB1, MXR1, ERG28, FCY21, VTC1, MET6, KAP123, DSE1, RPS26B, FTR1, SEC53, GAT1, VTC2, MET10, HXK2, VRG4,
RPS2, YGK1, HNM1, ERV14, RPL26B, YGR035C, BUD9, SCM4, MUP1, ERG25, ATF2, RPS0A, RPL8A, RPS20, ERG11, HXT4, FUR1, SPL2, AXL2, ASG1, QDR2, GPP1, BAR1, FAA3, OPT1,
RPS22A, SET2, FAR1, TIF2, VTC4, MET3, ANB1, LIA1, RPS5, MET5, HMS2, STE6, ASH1, RPS27A, ABF1, TEF4, NUP100, TMA19, PHD1, IXR1, LAC1, AUR1, MET14, PRY2, GAP1,
TIF1, UTP30, SRP40, PTR2, MHT1, MMP1, RPL8B, RTT109, YLR046C, MLO50, RPL22A, BMT6, EMP70, SUL2, STM1, CBF5, SAM1, RPL37A, BNA5, CTS1, MET17, NMA1, RPP0, ELO3, BDF1,
RPL31B, INA1, DIF1, CAR2, RPL6B, PHO84, VAN1, YOX1, YML018C, HXT2, FET3, RPL15B, CLN1, ERG2, GUA1, FMP42, YHM2, ZRC1, GOT1, UPA2, EGT2, RPL18B, TOS6, PCL1, MET2,
RAP1, KAR1, RPS3, MEP2, AAH1, CYB5, RPS7B, TCB2, EOS1, NIS1, SUN4, YNL046W, FRE4, DSE4, TOS7, CSI2, ETT1, EFT1, RPL33B, SRL1, DSE3, FSF1, NOP58, SPS4, SFG1,
YOR342C, PUT4, RPS12, GDH1, SAM3, CLN2, HFI1, RPL1A, AFT2, SVS1, RPL33A, RPL5, CAR1, RPS6A, ALD6, EGD1, VTC3, SUT2, GLN1, SPE3, RPL11A, OPT2, EFB1, RPL32, FUI1,
HTA2, HTB2, RPS11B, TEC1, MIS1, PRY3, YMR008C-A

RNA-seq analysis - WT vs TF Deletion (indirect evidence; Pérez-Sampietro 2016, PMID 27618952). Strain W303-1A. Condition: Grown in YPD at 30°C to OD600 of 0.4  and benomyl was added to a final concentration of 20 μg/mL for 20 min. Transcription factor gene deletion. Genes negatively regulated (160):
FES1, SDS24, GPX2, CHA1, KTA1, GLK1, CIT2, PTP1, HBT1, CRD1, YDL124W, YET3, RTK1, NTH1, GCV1, PST2, UBC5, HSP42, AHA1, HSP78, GGA1, ARO10, TSA2, PLM2, FMP52,
PHM8, RAD51, SSA4, TMT1, AAD6, OTU1, MDJ1, HSP12, YPI1, RAD54, HUL5, GPG1, ARO5, NBP35, UGA1, NQM1, UFD1, BTN2, RNR4, TRX2, HUA1, ECM29, RIM4, AIM17, ARG4,
RTC3, HXT5, GRE3, ARO9, YHR138C, SPS100, YAP1801, CRG1, SDL1, NIT1, OM45, PRM5, SDP1, XBP1, RNR3, FIS1, ARC15, GTT1, YPS6, YJL213W, FBP26, ROQ1, NCA3, RNR2, MHO1,
BNA2, CPA2, YJR149W, SRY1, DOA1, MIA40, PIR3, MCR1, APE1, SRX1, OSI1, YET1, FPT1, RQT4, FMP46, ECM4, GTT2, UBI4, HSP104, EMP46, AHP1, YPS1, GID11, TFS1, CPR6,
YLR225C, SYM1, RSO55, PEX30, REC102, ARC18, REH1, YML131W, ERO1, MSC1, ATR1, YAP1, SNZ1, YMR173W-A, GCV2, YMR196W, YMR315W, DIA1, RFA2, BXI1, GOR1, YNL208W, YNL115C, YNR068C, MCH4,
SDH5, ARG1, RRT8, OPI10, CMK2, IRC10, SGT2, YOR019W, HSP10, PEP12, LPL1, GCY1, GSP2, RCN2, RDL1, YOR338W, RAD17, ATG41, OYE3, RNY1, YTH1, CUR1, GCV3, ATG8, PRX1,
MOH1, RCR1, YBR053C, YRO2, MRX18, YBR062C, HSP26, MPM1, IKS1, IMP21

RNA-seq analysis - WT vs TF Deletion (indirect evidence; Pérez-Sampietro 2016, PMID 27618952). Strain W303-1A. Condition: Grown in YPD medium until 1 × 10^7 cells/ml. Addition of sodium selenite (1mM) and sampled after 1h. Transcription factor gene deletion. Genes negatively regulated (160):
FES1, SDS24, GPX2, CHA1, KTA1, GLK1, CIT2, PTP1, HBT1, CRD1, YDL124W, YET3, RTK1, NTH1, GCV1, PST2, UBC5, HSP42, AHA1, HSP78, GGA1, ARO10, TSA2, PLM2, FMP52,
PHM8, RAD51, SSA4, TMT1, AAD6, OTU1, MDJ1, HSP12, YPI1, RAD54, HUL5, GPG1, ARO5, NBP35, UGA1, NQM1, UFD1, BTN2, RNR4, TRX2, HUA1, ECM29, RIM4, AIM17, ARG4,
RTC3, HXT5, GRE3, ARO9, YHR138C, SPS100, YAP1801, CRG1, SDL1, NIT1, OM45, PRM5, SDP1, XBP1, RNR3, FIS1, ARC15, GTT1, YPS6, YJL213W, FBP26, ROQ1, NCA3, RNR2, MHO1,
BNA2, CPA2, YJR149W, SRY1, DOA1, MIA40, PIR3, MCR1, APE1, SRX1, OSI1, YET1, FPT1, RQT4, FMP46, ECM4, GTT2, UBI4, HSP104, EMP46, AHP1, YPS1, GID11, TFS1, CPR6,
YLR225C, SYM1, RSO55, PEX30, REC102, ARC18, REH1, YML131W, ERO1, MSC1, ATR1, YAP1, SNZ1, YMR173W-A, GCV2, YMR196W, YMR315W, DIA1, RFA2, BXI1, GOR1, YNL208W, YNL115C, YNR068C, MCH4,
SDH5, ARG1, RRT8, OPI10, CMK2, IRC10, SGT2, YOR019W, HSP10, PEP12, LPL1, GCY1, GSP2, RCN2, RDL1, YOR338W, RAD17, ATG41, OYE3, RNY1, YTH1, CUR1, GCV3, ATG8, PRX1,
MOH1, RCR1, YBR053C, YRO2, MRX18, YBR062C, HSP26, MPM1, IKS1, IMP21

RNA-seq analysis - WT vs TF Deletion (indirect evidence; Pérez-Sampietro 2016, PMID 27618952). Strain W303-1A. Condition: Cells cultured in complete synthetic medium were used in the microarray experiments. Cells were either incubated in 100 µmbathocuproine sulfonate or 100 µm CuSO4 for 30 or 60 min prior to cell harvest. Genes negatively regulated (160):
RAD16, SDS24, GPX2, RIB5, CHA1, KTA1, HSP30, RBK1, YDL124W, BUG1, NDE2, RTK1, GPD1, GPM2, RPT2, NTH1, GCV1, MIX14, HSP42, AHA1, HSP78, DIN7, OMS1, GGA1, ARO10,
TSA2, PLM2, EMI1, HSP31, YEF1, CYC7, UBC8, CHZ1, PHM8, PIC2, ARG56, AAD6, YFL040W, HSP12, YPI1, HXK1, ARI1, AMS1, HUL5, GPG1, ARO5, PNC1, PMC1, MCO32, ROM1,
YGR153W, RNR4, XKS1, CIR1, TRX2, RIM4, AIM17, ARG4, CPR2, RTC3, TRR2, ARO9, YHR138C, CRG1, SDL1, OM45, HIS5, RNR3, MBB1, TPK1, FMP33, FBP26, ROQ1, NCA3, ASF1,
RNR2, BNA1, CPA2, YJR149W, PIR3, NNR2, APE1, YKL091C, SRX1, OSI1, GPX1, CAP1, FPT1, YPT52, BET3, ECM4, GTT2, RNP1, UBI4, HSP104, EMP46, YLR108C, GID11, CPR6, YLR225C,
YLR297W, ATG39, GAS2, RPN13, YML131W, MSC1, ATR1, TSL1, YET2, YMR090W, PGM2, MRPS17, GCV2, YMR196W, MGL2, GAD1, YMR315W, GOR1, YTP1, ATG4, YGP1, YNL146W, YNL134C, YNL115C, VPS27,
YNR068C, ARG1, RRT8, OPI10, PEP12, CIM1, GCY1, UBP2, DCS2, GSP2, RDL1, YOR289W, YOR338W, GYP5, HSP82, OYE3, MRX4, YPR015C, YPR148C, PSK1, FUN14, ATG8, PRX1, MOH1, RRT1,
FLR1, ZTA1, YBR053C, YRO2, MRX18, HSP26, ECM8, ARG3, IML2, GIP2

RNA-seq analysis - WT vs TF Deletion (indirect evidence; Pérez-Sampietro 2016, PMID 27618952). Strain W303-1A. Condition: Grown in YPD medium until 1 × 10^7 cells/ml. Addition of sodium selenite (1mM) and sampled after 3h. Transcription factor gene deletion. Genes negatively regulated (160):
RAD16, SDS24, GPX2, RIB5, CHA1, KTA1, HSP30, RBK1, YDL124W, BUG1, NDE2, RTK1, GPD1, GPM2, RPT2, NTH1, GCV1, MIX14, HSP42, AHA1, HSP78, DIN7, OMS1, GGA1, ARO10,
TSA2, PLM2, EMI1, HSP31, YEF1, CYC7, UBC8, CHZ1, PHM8, PIC2, ARG56, AAD6, YFL040W, HSP12, YPI1, HXK1, ARI1, AMS1, HUL5, GPG1, ARO5, PNC1, PMC1, MCO32, ROM1,
YGR153W, RNR4, XKS1, CIR1, TRX2, RIM4, AIM17, ARG4, CPR2, RTC3, TRR2, ARO9, YHR138C, CRG1, SDL1, OM45, HIS5, RNR3, MBB1, TPK1, FMP33, FBP26, ROQ1, NCA3, ASF1,
RNR2, BNA1, CPA2, YJR149W, PIR3, NNR2, APE1, YKL091C, SRX1, OSI1, GPX1, CAP1, FPT1, YPT52, BET3, ECM4, GTT2, RNP1, UBI4, HSP104, EMP46, YLR108C, GID11, CPR6, YLR225C,
YLR297W, ATG39, GAS2, RPN13, YML131W, MSC1, ATR1, TSL1, YET2, YMR090W, PGM2, MRPS17, GCV2, YMR196W, MGL2, GAD1, YMR315W, GOR1, YTP1, ATG4, YGP1, YNL146W, YNL134C, YNL115C, VPS27,
YNR068C, ARG1, RRT8, OPI10, PEP12, CIM1, GCY1, UBP2, DCS2, GSP2, RDL1, YOR289W, YOR338W, GYP5, HSP82, OYE3, MRX4, YPR015C, YPR148C, PSK1, FUN14, ATG8, PRX1, MOH1, RRT1,
FLR1, ZTA1, YBR053C, YRO2, MRX18, HSP26, ECM8, ARG3, IML2, GIP2

RNA-seq analysis - WT vs TF Deletion (indirect evidence; Pérez-Sampietro 2016, PMID 27618952). Strain W303-1A. Condition: Grown at 30°C in YP (1% yeast extract, 2% bacto peptone, Difco, Detroit, MI) 2% raffinose medium. Genes negatively regulated (345):
LYS2, SDS24, GPX2, RIB5, SAF1, YBR284W, CHA1, KTA1, GLK1, GRX1, HIS4, HBN1, HSP30, RBK1, GYP7, HBT1, YDL218W, GDH2, RTN2, YDL199C, UGX2, SFA1, YDL124W, TMA17, MSS2,
MRX9, RTK1, GPD1, GPM2, RPN4, RPT2, NTH1, GCV1, MIX14, PST2, ARO3, NRG1, TGL2, UBC5, TPS2, HSP42, AHA1, HSP78, DIN7, INM2, TRR1, GGA1, PHO92, ARO10, IAT4,
DIT2, DIT1, ARO80, TSA2, PLM2, EMI1, HSP31, PRB1, YEF1, CYC7, UBC8, GLC3, FMP52, PHM8, PIC2, PET117, ARG56, RAD51, SHC1, SSA4, MAG1, DDI1, YER158C, TMT1, DMC1,
AAD6, LAM5, AGX1, HSP12, YPI1, PES4, HXK1, ANK1, VID30, ATG1, RAD54, ARI1, AMS1, HUL5, GPG1, ARO5, VPS73, NBP35, RPT6, PNC1, PMC1, UGA1, GSC2, NQM1, UFD1,
MCO32, YGR067C, ROM1, CTT1, BTN2, YGR153W, RNR4, XKS1, TRX2, SOL4, RIE1, GND2, RAD2, RIM4, AIM17, YSC84, ARG4, YHI9, SLT2, CPR2, PCL5, RTC3, HXT5, PAL2, GRE3,
TRR2, YHR130C, ARO9, YHR138C, SPS100, AIM46, CRG1, SDL1, NIT1, OM45, PRM5, HIS5, YIL108W, PFK26, XBP1, RCI37, RNR3, INA22, MND2, LYS1, GTT1, YPS6, TPK1, FMP33, FBP26,
ROQ1, NCA3, ASF1, RNR2, BBC1, TPH3, MHO1, BNA1, MLO127, OPI3, BNA2, TMH11, SFC1, YJR096W, AIM25, CPA2, YJR142W, YJR149W, SRY1, DOA1, PIR3, NNR2, RCI50, MYO3, YKL107W,
APE1, MBR1, YKL091C, CYT2, SRX1, OSI1, YKL070W, YNK1, LPX2, UGP1, GPX1, CAP1, DID4, FPT1, YPT52, KTR2, ECM4, GTT2, YLL056C, RNP1, UBI4, HSP104, YLR012C, OSW2, MEF1,
EMP46, YLR108C, AHP1, GID11, PCD1, YLR152C, IDP2, TFS1, CPR6, YLR225C, SYM1, HSP60, BOP2, DCS1, GUF1, COQ11, YLR297W, ECM38, YLR311C, ATG39, GAS2, YLR345W, REH1, RPN13, YLR460C,
YML131W, ERO1, MSC1, ATR1, TSL1, DAK1, CYB2, CAT2, RCF1, YAP1, PLB1, FMS1, STB2, ARG7, YMR085W, PDL32, YMR090W, SNO1, SNZ1, PGM2, ADE17, YMR173W-A, MMT1, MRPS17, GCV2,
YMR196W, GAD1, UBP15, GLC8, YMR315W, DIA1, ADH6, RFA2, MSB3, GOR1, YTP1, ATG4, YNL208W, NNR1, YGP1, YNL134C, YNL115C, HEF3, CIT1, ATG3, YNR068C, GRE2, MDH2, MCH4, ATG34,
SDH5, ARG1, PSH1, CMK2, YSP3, STI1, PEP12, TMC1, LPL1, PIN2, RPT5, GCY1, ADE2, LSC1, DCS2, MPC54, GSP2, AIM41, RCN2, HER1, DGA1, RDL1, YOR289W, CPA1, HSP33,
ERR1, HSP82, GRE1, PGC1, TPK2, OXR1, CTI6, OYE3, PET20, PRM4, SPO19, RNY1, GLR1, YPL088W, CIT3, ATG11, MRPL51, PRE2, YPR148C, GPH1, GDB1, PSK1, FUN14, ATG8, PRX1,
MOH1, RRT1, RCR1, UGA2, FLR1, ETR1, EDS1, ZTA1, YBR053C, YRO2, MRX18, YBR062C, HSP26, SIP4, ARG3, IML2, MPM1, IKS1, UBX6, GIP2

RNA-seq analysis - WT vs TF Deletion (indirect evidence; Pérez-Sampietro 2016, PMID 27618952). Strain W303-1A. Condition: Grown in YPD medium until 1 × 10^7 cells/ml. Addition of sodium selenite (1mM) and sampled after 5h. Transcription factor gene deletion. Genes negatively regulated (345):
LYS2, SDS24, GPX2, RIB5, SAF1, YBR284W, CHA1, KTA1, GLK1, GRX1, HIS4, HBN1, HSP30, RBK1, GYP7, HBT1, YDL218W, GDH2, RTN2, YDL199C, UGX2, SFA1, YDL124W, TMA17, MSS2,
MRX9, RTK1, GPD1, GPM2, RPN4, RPT2, NTH1, GCV1, MIX14, PST2, ARO3, NRG1, TGL2, UBC5, TPS2, HSP42, AHA1, HSP78, DIN7, INM2, TRR1, GGA1, PHO92, ARO10, IAT4,
DIT2, DIT1, ARO80, TSA2, PLM2, EMI1, HSP31, PRB1, YEF1, CYC7, UBC8, GLC3, FMP52, PHM8, PIC2, PET117, ARG56, RAD51, SHC1, SSA4, MAG1, DDI1, YER158C, TMT1, DMC1,
AAD6, LAM5, AGX1, HSP12, YPI1, PES4, HXK1, ANK1, VID30, ATG1, RAD54, ARI1, AMS1, HUL5, GPG1, ARO5, VPS73, NBP35, RPT6, PNC1, PMC1, UGA1, GSC2, NQM1, UFD1,
MCO32, YGR067C, ROM1, CTT1, BTN2, YGR153W, RNR4, XKS1, TRX2, SOL4, RIE1, GND2, RAD2, RIM4, AIM17, YSC84, ARG4, YHI9, SLT2, CPR2, PCL5, RTC3, HXT5, PAL2, GRE3,
TRR2, YHR130C, ARO9, YHR138C, SPS100, AIM46, CRG1, SDL1, NIT1, OM45, PRM5, HIS5, YIL108W, PFK26, XBP1, RCI37, RNR3, INA22, MND2, LYS1, GTT1, YPS6, TPK1, FMP33, FBP26,
ROQ1, NCA3, ASF1, RNR2, BBC1, TPH3, MHO1, BNA1, MLO127, OPI3, BNA2, TMH11, SFC1, YJR096W, AIM25, CPA2, YJR142W, YJR149W, SRY1, DOA1, PIR3, NNR2, RCI50, MYO3, YKL107W,
APE1, MBR1, YKL091C, CYT2, SRX1, OSI1, YKL070W, YNK1, LPX2, UGP1, GPX1, CAP1, DID4, FPT1, YPT52, KTR2, ECM4, GTT2, YLL056C, RNP1, UBI4, HSP104, YLR012C, OSW2, MEF1,
EMP46, YLR108C, AHP1, GID11, PCD1, YLR152C, IDP2, TFS1, CPR6, YLR225C, SYM1, HSP60, BOP2, DCS1, GUF1, COQ11, YLR297W, ECM38, YLR311C, ATG39, GAS2, YLR345W, REH1, RPN13, YLR460C,
YML131W, ERO1, MSC1, ATR1, TSL1, DAK1, CYB2, CAT2, RCF1, YAP1, PLB1, FMS1, STB2, ARG7, YMR085W, PDL32, YMR090W, SNO1, SNZ1, PGM2, ADE17, YMR173W-A, MMT1, MRPS17, GCV2,
YMR196W, GAD1, UBP15, GLC8, YMR315W, DIA1, ADH6, RFA2, MSB3, GOR1, YTP1, ATG4, YNL208W, NNR1, YGP1, YNL134C, YNL115C, HEF3, CIT1, ATG3, YNR068C, GRE2, MDH2, MCH4, ATG34,
SDH5, ARG1, PSH1, CMK2, YSP3, STI1, PEP12, TMC1, LPL1, PIN2, RPT5, GCY1, ADE2, LSC1, DCS2, MPC54, GSP2, AIM41, RCN2, HER1, DGA1, RDL1, YOR289W, CPA1, HSP33,
ERR1, HSP82, GRE1, PGC1, TPK2, OXR1, CTI6, OYE3, PET20, PRM4, SPO19, RNY1, GLR1, YPL088W, CIT3, ATG11, MRPL51, PRE2, YPR148C, GPH1, GDB1, PSK1, FUN14, ATG8, PRX1,
MOH1, RRT1, RCR1, UGA2, FLR1, ETR1, EDS1, ZTA1, YBR053C, YRO2, MRX18, YBR062C, HSP26, SIP4, ARG3, IML2, MPM1, IKS1, UBX6, GIP2

RNA-seq analysis - WT vs TF Deletion (indirect evidence; Pérez-Sampietro 2016, PMID 27618952). Strain W303-1A. Condition: Cells cultured in complete synthetic medium were used in the microarray experiments. Cells were either incubated in 100 µmbathocuproine sulfonate or 100 µm CuSO4 for 30 or 60 min prior to cell harvest. Genes positively regulated (59):
AGP1, HO, PHM6, CWC21, SAM2, VTC1, MET6, GAT1, MET10, PHO4, HXK2, STR3, SCW11, ERC1, SPL2, OPT1, MET3, ESS1, CBF1, ADO1, MET5, PTK1, FAT3, FBA1, PHD1,
IXR1, MET14, GAP1, PTR2, MMP1, SUL2, CCW12, RRN5, PUT1, SAM1, MET17, DIF1, PHO84, YOX1, ERG2, EGT2, TOS6, PCL1, MET2, MEP2, SUN4, TOS7, SRL1, SFG1, GDH1,
AFT2, SVS1, CAR1, ALD6, VTC3, GLN1, DPM1, OPT2, CDC19

RNA-seq analysis - WT vs TF Deletion (indirect evidence; Pérez-Sampietro 2016, PMID 27618952). Strain W303-1A. Condition: Grown in YPD medium until 1 × 10^7 cells/ml. Addition of sodium selenite (1mM) and sampled after 3h. Transcription factor gene deletion. Genes positively regulated (59):
AGP1, HO, PHM6, CWC21, SAM2, VTC1, MET6, GAT1, MET10, PHO4, HXK2, STR3, SCW11, ERC1, SPL2, OPT1, MET3, ESS1, CBF1, ADO1, MET5, PTK1, FAT3, FBA1, PHD1,
IXR1, MET14, GAP1, PTR2, MMP1, SUL2, CCW12, RRN5, PUT1, SAM1, MET17, DIF1, PHO84, YOX1, ERG2, EGT2, TOS6, PCL1, MET2, MEP2, SUN4, TOS7, SRL1, SFG1, GDH1,
AFT2, SVS1, CAR1, ALD6, VTC3, GLN1, DPM1, OPT2, CDC19
